putative beta-1,4-xylosyltransferase IRX9
KEGG ortholog K20869
Symbol: IRX9
EC: 2.4.2.-

Functional classification:
KEGG Orthology (KO) > Brite Hierarchies > Protein families: metabolism > Glycosyltransferases
Glycosyltransferases > Polysaccharide > Structural polysaccharide

Genes in model organisms:
Arabidopsis thaliana (thale cress): IRX9-L, IRX9
Oryza sativa japonica (Japanese rice): GT43D, IRX9L, GT43B, GT43H, GT43A, GT43E, GT43C, GT43G

Cross-references:
GO: 0042285
CAZy: GT43

References:
Lee C et al. The irregular xylem9 mutant is deficient in xylan xylosyltransferase activity. Plant Cell Physiol 48:1624-34 (2007) doi:10.1093/pcp/pcm135
Wu AM et al. Analysis of the Arabidopsis IRX9/IRX9-L and IRX14/IRX14-L pairs of glycosyltransferase genes reveals critical contributions to biosynthesis of the hemicellulose glucuronoxylan. Plant Physiol 153:542-54 (2010) doi:10.1104/pp.110.154971
